ModelSEED biochemistry: EC 2.6.1 (part 4 of 4)

359 reactions.

2-Oxoglutarate + phosphoserine <=> L-Glutamate + 3-Phosphonooxypyruvate
  3PHP transaminase, rxn20630; EC 2.6.1.52; dG'0 2.8 +/- 0.5 kcal/mol (openTECR); KEGG R04173; MetaCyc PSERTRANSAM-RXN; BiGG PSERT, PSERTr, SER1_1; Rhea 14329, 14330, 14331, 14332; also called 3-O-phospho-L-serine:2-oxoglutarate aminotransferase; 3-Phosphoserine:2-oxoglutarate aminotransferase; 3-phosphoserine aminotransferase; L-phosphoserine aminotransferase; obsolete duplicate of rxn02914
L-Glutamate + 2-Oxo-3-hydroxy-4-phosphobutanoate <=> 2-Oxoglutarate + 4-(Phosphonooxy)-L-threonine
  3PHP transaminase, rxn20631; EC 2.6.1.52; dG'0 2.3 +/- 0.5 kcal/mol (eQuilibrator); MetaCyc PSERTRANSAMPYR-RXN; also called 3-O-phospho-L-serine:2-oxoglutarate aminotransferase; 3-phosphoserine aminotransferase; L-phosphoserine aminotransferase; O-phospho-L-serine:2-oxoglutarate aminotransferase
L-Glutamate + 2-Oxo-3-hydroxy-4-phosphobutanoate <=> 2-Oxoglutarate + 4-(Phosphonooxy)-L-threonine
  PSERTRANSAMPYR-RXN.d, rxn28103; EC 2.6.1.52; dG'0 2.3 +/- 0.5 kcal/mol (eQuilibrator); MetaCyc PSERTRANSAMPYR-RXN; also called 3-O-phospho-L-serine:2-oxoglutarate aminotransferase; 3-phosphoserine aminotransferase; 3PHP transaminase; L-phosphoserine aminotransferase; obsolete duplicate of rxn20631
Pyruvate + Pyridoxamine phosphate <=> Pyridoxal phosphate + D-Alanine
  Pyridoxamine-5'-phosphate:2-oxoglutarate aminotransferase, rxn00848; EC 2.6.1.54; dG'0 -0.7 +/- 0.6 kcal/mol (eQuilibrator); KEGG R01147; MetaCyc RXN0-5240; BiGG ALATA_D2; Rhea 28562, 28563, 28564, 28565; also called D-alanine transaminase
2-Oxoglutarate + Pyridoxamine phosphate <=> Pyridoxal phosphate + D-Glutamate
  Pyridoxamine-5'-phosphate:2-oxoglutarate aminotransferase (D-glutamate-forming), rxn01154; EC 2.6.1.54; dG'0 -0.5 +/- 0.7 kcal/mol (eQuilibrator); KEGG R01580; MetaCyc PYRDAMPTRANS-RXN; Rhea 15877, 15878, 15879, 15880; also called pyridoxamine 5'-phosphate transaminase; pyridoxamine 5'-phosphate-alpha-ketoglutarate transaminase; pyridoxamine phosphate aminotransferase; pyridoxamine-phosphate transaminase
2-Oxoglutarate + PM <=> D-Glutamate + Pyridoxal
  pyridoxamine:2-oxoglutarate aminotransferase, rxn04071; EC 2.6.1.54; KEGG R05839
Pyridoxal phosphate + D-Alanine <=> Pyruvate + Pyridoxamine phosphate
  RXN0-5240.m, rxn28681; EC 2.6.1.54; dG'0 0.7 +/- 0.6 kcal/mol (eQuilibrator); KEGG R01147; MetaCyc RXN0-5240; BiGG ALATA_D2; Rhea 28562, 28563, 28564, 28565; also called D-alanine transaminase; Pyridoxamine-5'-phosphate:2-oxoglutarate aminotransferase; obsolete duplicate of rxn00848, rxn33135
Pyruvate + Pyridoxamine phosphate <=> Pyridoxal phosphate + D-Alanine
  RXN0-5240, rxn33135; EC 2.6.1.54; dG'0 -0.7 +/- 0.6 kcal/mol (eQuilibrator); KEGG R01147; MetaCyc RXN0-5240; BiGG ALATA_D2; Rhea 28562, 28563, 28564, 28565; also called D-alanine transaminase; Pyridoxamine-5'-phosphate:2-oxoglutarate aminotransferase; obsolete duplicate of rxn00848, rxn28681
2-Oxoglutarate + Taurine <=> L-Glutamate + Sulfoacetaldehyde
  taurine:2-oxoglutarate aminotransferase, rxn01233; EC 2.6.1.55; dG'0 -0.1 +/- 0.5 kcal/mol (eQuilibrator); KEGG R01684; MetaCyc RXN-2301; Rhea 16353, 16354, 16355, 16356; also called taurine aminotransferase; taurine transaminase; taurine-2-oxoglutarate transaminase; taurine-alpha-ketoglutarate aminotransferase
Pyruvate + 1D-1-Guanidino-3-amino-1,3-dideoxy-scyllo-inositol <=> L-Alanine + 1D-1-Guanidino-1-deoxy-3-dehydro-scyllo-inositol
  1D-1-Guanidino-3-amino-1,3-dideoxy-scyllo-inositol:pyruvate aminotransferase, rxn02502; EC 2.6.1.56; dG'0 -5.4 +/- 0.6 kcal/mol (eQuilibrator); KEGG R03502; MetaCyc 2.6.1.56-RXN; Rhea 15497, 15498, 15499, 15500; also called 1D-1-Guanidino-3-amino-1,3-dideoxy-scyllo-inositol:pyruvate; 1D-1-guanidino-3-amino-1,3-dideoxy-scyllo-inositol transaminase; L-alanine-N-amidino-3-(or 5-)keto-scyllo-inosamine transaminase; aminotransferase
Oxaloacetate + Pretyrosine <=> L-Aspartate + Prephenate
  L-arogenate:2-oxoglutarate aminotransferase, rxn01270; EC 2.6.1.57, 2.6.1.78; dG'0 0.4 +/- 0.5 kcal/mol (eQuilibrator); KEGG R01731; MetaCyc PREPHENATE-ASP-TRANSAMINE-RXN; Rhea 20445, 20446, 20447, 20448; also called L-arogenate:oxaloacetate aminotransferase; L-aspartate:prephenate aminotransferase; PAT (ambiguous); aspartate-prephenate aminotransferase
2-Oxoglutarate + Aromatic amino acid <=> L-Glutamate + Aromatic oxo acid
  Aromatic-amino-acid:2-oxoglutarate aminotransferase, rxn02236; EC 2.6.1.57; KEGG R03120
L-Phenylalanine + p-hydroxyphenylpyruvate <=> L-Tyrosine + Phenylpyruvate
  Aminotransferase, rxn11201; EC 2.6.1.57; dG'0 -0.1 +/- 0.8 kcal/mol (eQuilibrator); MetaCyc RXN-15200
2-Oxoglutarate + Aromatic-Amino-Acids <=> L-Glutamate + Aromatic-Oxoacids
  aromatic aminotransferase, rxn17654; EC 2.6.1.57; MetaCyc 2.6.1.57-RXN; also called ArAT; aromatic amino acid aminotransferase; aromatic-amino-acid transaminase; aromatic-amino-acid:2-oxoglutarate aminotransferase
2-Oxoglutarate + Aromatic-Amino-Acids <=> L-Glutamate + Aromatic-Oxoacids
  aromatic aminotransferase, rxn27523; EC 2.6.1.57; MetaCyc 2.6.1.57-RXN; also called ArAT; aromatic amino acid aminotransferase; aromatic-amino-acid transaminase; aromatic-amino-acid:2-oxoglutarate aminotransferase; obsolete duplicate of rxn17654, rxn37936
L-Glutamate + Chloroplast Phenylpyruvate <=> 2-Oxoglutarate + Phenylalanine
  Aromatic Amino Acid Transferase, rxn33963; EC 2.6.1.57; not balanced as written (CPDFORMERROR)
L-Glutamate + Prephenate <=> 2-Oxoglutarate + Arogenate
  Prephenate Aminotransferase, rxn33964; EC 2.6.1.57; not balanced as written (CPDFORMERROR)
Oxaloacetate + Pretyrosine <=> L-Aspartate + Prephenate
  PREPHENATE-ASP-TRANSAMINE-RXN.d, rxn37694; EC 2.6.1.57, 2.6.1.78; dG'0 0.4 +/- 0.5 kcal/mol (eQuilibrator); KEGG R01731; MetaCyc PREPHENATE-ASP-TRANSAMINE-RXN; Rhea 20445, 20446, 20447, 20448; also called L-arogenate:2-oxoglutarate aminotransferase; L-arogenate:oxaloacetate aminotransferase; L-aspartate:prephenate aminotransferase; PAT (ambiguous); obsolete duplicate of rxn01270
2-Oxoglutarate + Aromatic-Amino-Acids <=> L-Glutamate + Aromatic-Oxoacids
  2.6.1.57-RXN.e, rxn37936; EC 2.6.1.57; MetaCyc 2.6.1.57-RXN; also called ArAT; aromatic amino acid aminotransferase; aromatic aminotransferase; aromatic-amino-acid transaminase; obsolete duplicate of rxn17654, rxn27523
Pyruvate + L-Phenylalanine <=> L-Alanine + Phenylpyruvate
  L-phenylalanine:pyruvate aminotransferase, rxn00491; EC 2.6.1.58; dG'0 -0.1 +/- 0.5 kcal/mol (eQuilibrator); KEGG R00692; MetaCyc 2.6.1.58-RXN; Rhea 13053, 13054, 13055, 13056; also called L-Phenylalanine(L-histidine):pyruvate aminotransferase; L-phenylalanine(L-histidine):pyruvate aminotransferase; histidine:pyruvate aminotransferase; phenylalanine (histidine) aminotransferase
Pyruvate + L-Tyrosine <=> L-Alanine + p-hydroxyphenylpyruvate
  L-tyrosine:pyruvate aminotransferase, rxn16114; EC 2.6.1.58; dG'0 0.1 +/- 0.5 kcal/mol (eQuilibrator); KEGG R09254; MetaCyc RXN3O-4157
Pyruvate + L-Histidine <=> L-Alanine + Imidazole pyruvate
  RXN-7571.c, rxn24313; EC 2.6.1.58; dG'0 -0.5 +/- 0.4 kcal/mol (eQuilibrator); MetaCyc RXN-7571
Pyruvate + L-Phenylalanine <=> L-Alanine + Phenylpyruvate
  2.6.1.58-RXN.e, rxn37938; EC 2.6.1.58; dG'0 -0.1 +/- 0.5 kcal/mol (eQuilibrator); KEGG R00692; MetaCyc 2.6.1.58-RXN; Rhea 13053, 13054, 13055, 13056; also called L-Phenylalanine(L-histidine):pyruvate aminotransferase; L-phenylalanine(L-histidine):pyruvate aminotransferase; L-phenylalanine:pyruvate aminotransferase; histidine:pyruvate aminotransferase; obsolete duplicate of rxn00491
Pyruvate + L-Histidine <=> L-Alanine + Imidazole pyruvate
  RXN-7571.e, rxn38416; EC 2.6.1.58; dG'0 -0.5 +/- 0.4 kcal/mol (eQuilibrator); MetaCyc RXN-7571; obsolete duplicate of rxn24313
Pyruvate + L-Tyrosine <=> L-Alanine + p-hydroxyphenylpyruvate
  RXN3O-4157.e, rxn38670; EC 2.6.1.58; dG'0 0.1 +/- 0.5 kcal/mol (eQuilibrator); KEGG R09254; MetaCyc RXN3O-4157; also called L-tyrosine:pyruvate aminotransferase; obsolete duplicate of rxn16114
L-Alanine => Pyruvate + L-Histidine
  unnamed reaction, rxn45106; EC 2.6.1.58; MetaCyc RXN-7571; not balanced as written (MI:C:-6/H:-5/N:-2/O:-3|CI:1)
2-Oxoglutarate + CPD-14020 <=> L-Glutamate + DTDP-4-DEHYDRO-6-DEOXY-D-GALACTOSE
  thymidine diphosphate 4-keto-6-deoxy-D-glucose transaminase, rxn17655; EC 2.6.1.59; dG'0 -0.4 +/- 0.0 kcal/mol (openTECR); MetaCyc 2.6.1.59-RXN; also called dTDP-4,6-dideoxy-D-galactose:2-oxoglutarate aminotransferase; dTDP-4-amino-4,6-dideoxygalactose transaminase; thymidine diphosphoaminodideoxygalactose aminotransferase
Glyoxalate + Aromatic amino acid <=> Glycine + Aromatic oxo acid
  Aromatic-amino-acid:glyoxylate aminotransferase, rxn02237; EC 2.6.1.60; KEGG R03121
Glyoxalate + Aromatic-Amino-Acids <=> Glycine + Aromatic-Oxoacids
  aromatic-amino-acid:glyoxylate aminotransferase, rxn17656; EC 2.6.1.60; MetaCyc 2.6.1.60-RXN; also called aromatic-amino-acid-glyoxylate transaminase
S-Adenosyl-L-methionine + 8-Amino-7-oxononanoate <=> 7-8-Diaminononanoate + S-Adenosyl-4-methylthio-2-oxobutanoate
  S-Adenosyl-L-methionine:8-amino-7-oxononanoate aminotransferase, rxn02312; EC 2.6.1.62; dG'0 -0.1 +/- 0.0 kcal/mol (eQuilibrator); KEGG R03231; MetaCyc DAPASYN-RXN; BiGG AMAOT, AMAOTr, BIO3; Rhea 16861, 16862, 16863, 16864; also called 7,8-diaminonanoate transaminase; 7,8-diaminononanoate transaminase; 7,8-diaminopelargonic acid aminotransferase; 7-keto-8-aminopelargonic acid
S-Adenosyl-L-methionine + 8-Amino-7-oxononanoate <=> 7-8-Diaminononanoate + S-Adenosyl-4-methylthio-2-oxobutanoate
  DAPASYN-RXN.m, rxn27779; EC 2.6.1.62; dG'0 -0.1 +/- 0.0 kcal/mol (eQuilibrator); KEGG R03231; MetaCyc DAPASYN-RXN; BiGG AMAOT, AMAOTr, BIO3; Rhea 16861, 16862, 16863, 16864; also called 7,8-diaminonanoate transaminase; 7,8-diaminononanoate transaminase; 7,8-diaminopelargonic acid aminotransferase; 7-keto-8-aminopelargonic acid; obsolete duplicate of rxn02312
Glyoxalate + L-Kynurenine <=> Glycine + 4-(2-Aminophenyl)-2,4-dioxobutanoate
  L-Kynurenine:glyoxylote aminotransferase (cyclizing), rxn01436; EC 2.6.1.63; dG'0 -3.5 +/- 0.6 kcal/mol (eQuilibrator); KEGG R01957; MetaCyc 2.6.1.63-RXN; Rhea 19249, 19250, 19251, 19252
Glyoxalate + Kynurenine <=> Glycine + 4-(2-Aminophenyl)-2,4-dioxobutanoate
  L-kynurenine:glyoxylate aminotransferase (cyclizing), rxn17657; EC 2.6.1.63; dG'0 -3.5 +/- 0.6 kcal/mol (eQuilibrator); MetaCyc 2.6.1.63-RXN; also called kynurenine-glyoxylate aminotransferase; kynurenine-glyoxylate transaminase
L-Glutamine + Phenylpyruvate <=> L-Phenylalanine + 2-Oxoglutaramate
  L-Glutamine:phenylpyruvate aminotransferase, rxn01001; EC 2.6.1.64; KEGG R01375; MetaCyc 2.6.1.64-RXN; Rhea 17593, 17594, 17595, 17596; also called glutamine transaminase K; glutamine-phenylpyruvate aminotransferase; glutamine-phenylpyruvate transaminase
L-Glutamine + Phenylpyruvate <=> L-Phenylalanine + 2-Oxoglutaramate
  L-Glutamine:phenylpyruvate aminotransferase, rxn33389; EC 2.6.1.64; KEGG R01375; MetaCyc 2.6.1.64-RXN; Rhea 17593, 17594, 17595, 17596; also called glutamine transaminase K; glutamine-phenylpyruvate aminotransferase; glutamine-phenylpyruvate transaminase; obsolete duplicate of rxn01001, rxn33390
L-Glutamine + Phenylpyruvate <=> L-Phenylalanine + 2-Oxoglutaramate
  L-Glutamine:phenylpyruvate aminotransferase, rxn33390; EC 2.6.1.64; KEGG R01375; MetaCyc 2.6.1.64-RXN; Rhea 17593, 17594, 17595, 17596; also called glutamine transaminase K; glutamine-phenylpyruvate aminotransferase; glutamine-phenylpyruvate transaminase; obsolete duplicate of rxn01001, rxn33389
2-Oxoglutarate + 6-Acetamido-3-aminohexanoate <=> L-Glutamate + 6-Acetamido-3-oxohexanoate
  6-Acetamido-2-oxohexanoate:2-oxoglutarata aminotransferase, rxn02829; EC 2.6.1.65; dG'0 -1.6 +/- 0.5 kcal/mol (eQuilibrator); KEGG R04028; MetaCyc 2.6.1.65-RXN; Rhea 16889, 16890, 16891, 16892; also called 6-acetamido-3-aminohexanoate:2-oxoglutarate aminotransferase; N6-acetyl-beta-lysine transaminase; epsilon-acetyl-beta-lysine aminotransferase
Pyruvate + L-Valine <=> L-Alanine + 3-Methyl-2-oxobutanoate
  L-Valine:pyruvate aminotransferase, rxn00904; EC 2.6.1.66; KEGG R01215; MetaCyc VALINE-PYRUVATE-AMINOTRANSFER-RXN; BiGG VPAMT; Rhea 22912, 22913, 22914, 22915; also called Alanine--valine transaminase; Transaminase C; Valine--pyruvate aminotransferase; Valine-pyruvate aminotransferase
Pyruvate + L-Valine <=> L-Alanine + 3-Methyl-2-oxobutanoate
  Valine--pyruvate aminotransferase, rxn29946; EC 2.6.1.66; KEGG R01215; MetaCyc VALINE-PYRUVATE-AMINOTRANSFER-RXN; BiGG VPAMT; Rhea 22912, 22913, 22914, 22915; also called Alanine--valine transaminase; L-Valine:pyruvate aminotransferase; L-valine:pyruvate aminotransferase; Transaminase C; obsolete duplicate of rxn00904
Pyruvate + Valine <=> 3-Methyl-2-oxobutanoate + Alanine
  Valine-Pyruvate Aminotransferase, rxn33939; EC 2.6.1.66; dG'0 -0.8 +/- 0.3 kcal/mol (eQuilibrator)
2-Oxoglutarate + L-Norleucine <=> L-Glutamate + 2-Oxohexanoate
  L-2-Aminohexanoate:2-oxoglutarate aminotransferase, rxn02188; EC 2.6.1.67; dG'0 -1.6 +/- 0.5 kcal/mol (eQuilibrator); KEGG R03053; MetaCyc 2-AMINOHEXANOATE-AMINOTRANSFERASE-RXN; Rhea 23600, 23601, 23602, 23603; also called 2-aminohexanoate transaminase; leucine L-norleucine: 2-oxoglutarate aminotransferase; norleucine (leucine) aminotransferase; norleucine transaminase
2 H2O + 2 H+ + N2-Succinyl-L-arginine => CO2 + 2 NH3 + N2-Succinyl-L-ornithine
  N2-succinyl-L-arginine iminohydrolase (decarboxylating), rxn02927; EC 2.6.1.69, 3.5.3.23; KEGG R04189; MetaCyc SUCCARGDIHYDRO-RXN; BiGG SADH; Rhea 19533, 19534, 19535, 19536; also called 2-N-succinyl-L-arginine iminohydrolase (decarboxylating); AruB; AstB; N-succinylarginine dihydrolase
2 H2O + 2 H+ + N2-Succinyl-L-arginine => CO2 + 2 NH3 + N2-Succinyl-L-ornithine
  Succinylarginine dihydrolase, rxn30059; EC 2.6.1.69, 3.5.3.23; KEGG R04189; MetaCyc SUCCARGDIHYDRO-RXN; BiGG SADH; Rhea 19533, 19534, 19535, 19536; also called 2-N-succinyl-L-arginine iminohydrolase (decarboxylating); AruB; AstB; N-succinylarginine dihydrolase; obsolete duplicate of rxn02927, rxn33723, rxn33730
2 H2O + 2 H+ + N2-Succinyl-L-arginine => CO2 + 2 NH3 + N2-Succinyl-L-ornithine
  N2-succinyl-L-arginine iminohydrolase (decarboxylating), rxn33723; EC 2.6.1.69, 3.5.3.23; KEGG R04189; MetaCyc SUCCARGDIHYDRO-RXN; BiGG SADH; Rhea 19533, 19534, 19535, 19536; also called 2-N-succinyl-L-arginine iminohydrolase (decarboxylating); AruB; AstB; N-succinylarginine dihydrolase; obsolete duplicate of rxn02927, rxn30059, rxn33730
2 H2O + 2 H+ + N2-Succinyl-L-arginine => CO2 + 2 NH3 + N2-Succinyl-L-ornithine
  N2-succinyl-L-arginine iminohydrolase (decarboxylating), rxn33730; EC 2.6.1.69, 3.5.3.23; KEGG R04189; MetaCyc SUCCARGDIHYDRO-RXN; BiGG SADH; Rhea 19533, 19534, 19535, 19536; also called 2-N-succinyl-L-arginine iminohydrolase (decarboxylating); AruB; AstB; N-succinylarginine dihydrolase; obsolete duplicate of rxn02927, rxn30059, rxn33723
L-Aspartate + Phenylpyruvate <=> Oxaloacetate + L-Phenylalanine
  L-Aspartate:phenylpyruvate aminotransferase, rxn00494; EC 2.6.1.70; dG'0 -2.5 +/- 0.6 kcal/mol (eQuilibrator); KEGG R00695; MetaCyc 2.6.1.70-RXN; Rhea 14097, 14098, 14099, 14100; also called aspartate-phenylpyruvate aminotransferase; aspartate-phenylpyruvate transaminase
Pyruvate + L-Lysine <=> L-Alanine + Allysine
  L-Lysine:pyruvate aminotransferase, rxn00315; EC 2.6.1.71; dG'0 -0.6 +/- 0.6 kcal/mol (eQuilibrator); KEGG R00453; MetaCyc LYSINE--PYRUVATE-6-AMINOTRANSFERASE-RXN; Rhea 19393, 19394, 19395, 19396; also called Lys-AT; lysine-pyruvate 6-transaminase; lysine-pyruvate aminotransferase
2-Oxoglutarate + D-4-Hydroxyphenylglycine <=> L-Glutamate + 4-Hydroxybenzoylformate
  D-4-Hydroxyphenylglycine:2-oxoglutarate aminotransferase, rxn02956; EC 2.6.1.72; dG'0 -1.3 +/- 0.5 kcal/mol (eQuilibrator); KEGG R04234; Rhea 15589, 15590, 15591, 15592
2-Oxoglutarate + D-4-hydroxyphenylglycine <=> L-Glutamate + 4-Hydroxybenzoylformate
  D-hydroxyphenylglycine aminotransferase, rxn17659; EC 2.6.1.72; dG'0 -1.3 +/- 0.5 kcal/mol (eQuilibrator); MetaCyc 2.6.1.72-RXN; also called D-4-hydroxyphenylglycine transaminase; D-4-hydroxyphenylglycine:2-oxoglutarate aminotransferase
Glyoxalate + L-Methionine <=> Glycine + 4-methylthio 2-oxobutyrate
  L-Methionine:glyoxylate aminotransferase, rxn00454; EC 2.6.1.73; dG'0 -3.9 +/- 0.6 kcal/mol (eQuilibrator); KEGG R00652; MetaCyc METHIONINE--GLYOXYLATE-TRANSAMINASE-RXN; Rhea 22884, 22885, 22886, 22887; also called MGAT; methionine-glyoxylate aminotransferase; methionine-glyoxylate transaminase
2-Oxoglutarate + Cephalosporin C <=> D-Glutamate + 7-(5-Carboxyl-5-oxopentanyl)aminocephalosporinate
  cephalosporin-C:2-oxoglutarate aminotransferase, rxn02197; EC 2.6.1.74; dG'0 -1.9 +/- 0.7 kcal/mol (eQuilibrator); KEGG R03063; MetaCyc CEPHALOSPORIN-C-TRANSAMINASE-RXN; Rhea 14553, 14554, 14555, 14556; also called L-alanine:cephalosporin-C aminotransferase; cephalosporin C aminotransferase; cephalosporin-C transaminase
2-Oxoglutarate + S-(4-Bromophenyl)-L-cysteine <=> L-Glutamate + S-(4-Bromophenyl)-mercaptopyruvate
  S-(4-Bromophenyl)-L-cysteine:2-oxoglutarate aminotransferase, rxn03013; EC 2.6.1.75; dG'0 -1.6 +/- 0.5 kcal/mol (eQuilibrator); KEGG R04338; MetaCyc CYSTEINE-CONJUGATE-TRANSAMINASE-RXN; Rhea 13485, 13486, 13487, 13488; also called cysteine conjugate aminotransferase; cysteine-conjugate alpha-ketoglutarate transaminase (CAT-1); cysteine-conjugate transaminase
Pyruvate + Taurine <=> L-Alanine + Sulfoacetaldehyde
  taurine:pyruvate aminotransferase, rxn03924; EC 2.6.1.77; dG'0 -0.1 +/- 0.5 kcal/mol (eQuilibrator); KEGG R05652; MetaCyc TAURINE-AMINOTRANSFERASE-RXN; Rhea 10420, 10421, 10422, 10423; also called Tpa; taurine-pyruvate aminotransferase
Pyruvate + Hypotaurine <=> L-Alanine + 2-sulfinoacetaldehyde
  unnamed reaction, rxn42436; EC 2.6.1.77; dG'0 -0.1 +/- 0.5 kcal/mol (eQuilibrator); MetaCyc RXN-14907; Rhea 58056, 58057, 58058, 58059
2-Oxoglutarate + Pretyrosine <=> L-Glutamate + Prephenate
  L-arogenate:2-oxoglutarate aminotransferase, rxn05036; EC 2.6.1.79; dG'0 -2.0 +/- 0.5 kcal/mol (eQuilibrator); KEGG R07276; MetaCyc PREPHENATE-TRANSAMINE-RXN; Rhea 22880, 22881, 22882, 22883; also called Aromatic amino acid transferase; L-glutamate:prephenate aminotransferase; PAT (ambiguous); glutamate-prephenate aminotransferase
L-Glutamate + Prephenate <=> 2-Oxoglutarate + Pretyrosine
  glutamate-prephenate aminotransferase, rxn28083; EC 2.6.1.79; dG'0 2.0 +/- 0.5 kcal/mol (eQuilibrator); KEGG R07276; MetaCyc PREPHENATE-TRANSAMINE-RXN; Rhea 22880, 22881, 22882, 22883; also called Aromatic amino acid transferase; L-arogenate:2-oxoglutarate aminotransferase; L-glutamate:prephenate aminotransferase; PAT (ambiguous); obsolete duplicate of rxn05036, rxn28084
L-Glutamate + Prephenate <=> 2-Oxoglutarate + Pretyrosine
  Aromatic amino acid transferase, rxn28084; EC 2.6.1.79; dG'0 2.0 +/- 0.5 kcal/mol (eQuilibrator); KEGG R07276; MetaCyc PREPHENATE-TRANSAMINE-RXN; Rhea 22880, 22881, 22882, 22883; also called L-arogenate:2-oxoglutarate aminotransferase; L-glutamate:prephenate aminotransferase; PAT (ambiguous); glutamate-prephenate aminotransferase; obsolete duplicate of rxn05036, rxn28083
L-Glutamate + 3''-Deamino-3''-oxonicotianamine => 2-Oxoglutarate + Nicotianamine
  nicotianamine:2-oxoglutarate aminotransferase; nicotianamine transaminase, rxn05037; EC 2.6.1.80; dG'0 1.9 +/- 0.5 kcal/mol (eQuilibrator); KEGG R07277; MetaCyc 2.6.1.80-RXN; Rhea 22104, 22105, 22106, 22107; also called NAAT; NAAT-I; NAAT-II; NAAT-III
4-Aminobutanal <=> H2O + H+ + 1-Pyrroline
  R07408, rxn05118; EC 2.6.1.82; KEGG R07408; MetaCyc RXN-6423; BiGG 4ABUTNC; Rhea 22588, 22589, 22590, 22591
2-Oxoglutarate + Putrescine <=> H2O + L-Glutamate + H+ + 1-Pyrroline
  putrescine aminotransferase, rxn17660; EC 2.6.1.82; KEGG R10064; MetaCyc 2.6.1.82-RXN; Rhea 12268, 12269, 12270, 12271; also called PAT; YgjG; butane-1,4-diamine:2-oxoglutarate aminotransferase; putrescine transaminase
4-Aminobutanal <=> H2O + H+ + 1-Pyrroline
  RXN-6423, rxn30873; EC 2.6.1.82; KEGG R07408; MetaCyc RXN-6423; BiGG 4ABUTNC; Rhea 22588, 22589, 22590, 22591; obsolete duplicate of rxn05118
2-Oxoglutarate + LL-2,6-Diaminopimelate => H2O + L-Glutamate + H+ + tetrahydrodipicolinate
  LL-2,6-diaminoheptanedioate:2-oxoglutarate aminotransferase, rxn07441; EC 2.6.1.83; KEGG R07613; MetaCyc RXN-7737; Rhea 23988, 23989, 23990, 23991; also called LL-DAP aminotransferase; LL-DAP-AT; LL-diaminopimelate aminotransferase; LL-diaminopimelate transaminase
2-Oxoglutarate + LL-2,6-Diaminopimelate => H2O + L-Glutamate + H+ + tetrahydrodipicolinate
  LL-DAP aminotransferase, rxn24414; EC 2.6.1.83; KEGG R07613; MetaCyc RXN-7737; Rhea 23988, 23989, 23990, 23991; also called LL-2,6-diaminoheptanedioate:2-oxoglutarate aminotransferase; LL-DAP-AT; LL-diaminopimelate aminotransferase; LL-diaminopimelate transaminase; obsolete duplicate of rxn07441
Pyruvate + L-Arginine <=> L-Alanine + 2-Oxo-5-guanidinopentanoate
  L-arginine:pyruvate aminotransferase, rxn11731; EC 2.6.1.84; KEGG R08197; MetaCyc RXN-8956; Rhea 13833, 13834, 13835, 13836; also called ATase; AruH; L-Arginine pyruvate transaminase; arginine-pyruvate transaminase
L-Glutamine + Chorismate <=> L-Glutamate + ADC
  chorismate:L-glutamine aminotransferase, rxn01257; EC 2.6.1.85; KEGG R01716; MetaCyc PABASYN-RXN; BiGG ABZ1, ADCS; Rhea 11672, 11673, 11674, 11675; also called 4-amino-4-deoxychorismate synthase; ADC synthase; PabB; aminodeoxychorismate synthase
L-Glutamine + Chorismate <=> L-Glutamate + ADC
  aminodeoxychorismate synthase, rxn20498; EC 2.6.1.85; KEGG R01716; MetaCyc PABASYN-RXN; BiGG ABZ1, ADCS; Rhea 11672, 11673, 11674, 11675; also called 4-amino-4-deoxychorismate synthase; ADC synthase; PabB; chorismate:L-glutamine amido-ligase (incorrect); obsolete duplicate of rxn01257, rxn20499
L-Glutamine + Chorismate <=> L-Glutamate + ADC
  aminodeoxychorismate synthase, rxn20499; EC 2.6.1.85; KEGG R01716; MetaCyc PABASYN-RXN; BiGG ABZ1, ADCS; Rhea 11672, 11673, 11674, 11675; also called 4-amino-4-deoxychorismate synthase; ADC synthase; PabB; chorismate:L-glutamine amido-ligase (incorrect); obsolete duplicate of rxn01257, rxn20498
L-Glutamate => L-Glutamine + Chorismate
  unnamed reaction, rxn47399; EC 2.6.1.85; MetaCyc PABASYN-RXN; not balanced as written (MI:C:-10/H:-10/N:-1/O:-5|CI:1)
L-Glutamine + Chorismate <=> L-Glutamate + 2-amino-2-deoxyisochorismic acid
  (2S)-2-amino-4-deoxychorismate:L-glutamate aminotransferase, rxn13801; EC 2.6.1.86; dG'0 -5.6 +/- 0.4 kcal/mol (eQuilibrator); KEGG R08956; MetaCyc RXN-9028; Rhea 25512, 25513, 25514, 25515; also called (2S)-2-amino-4-deoxychorismate:2-oxoglutarate aminotransferase; 2-amino-2-deoxyisochorismate synthase; 2-amino-4-deoxychorismate synthase; ADIC synthase
L-Glutamate + UDP-L-Ara4O <=> 2-Oxoglutarate + UDP-L-Ara4N
  R07659, rxn07474; EC 2.6.1.87, 2.6.1.92; dG'0 6.6 +/- 0.6 kcal/mol (eQuilibrator); KEGG R07659; MetaCyc RXN0-1863; BiGG UDPKPTA; Rhea 24710, 24711, 24712, 24713; also called UDP-(beta-L-threo-pentapyranosyl-4''-ulose diphosphate) aminotransferase; UDP-4-amino-4-deoxy-L-arabinose aminotransferase; UDP-4-amino-4-deoxy-L-arabinose-oxoglutarate aminotransferase; UDP-4-amino-4-deoxy-beta-L-arabinose:2-oxoglutarate aminotransferase
L-Methionine + 2-Oxo-carboxylates <=> 4-methylthio 2-oxobutyrate + Amino-Acids-20
  L-methionine:2-oxo-acid aminotransferase, rxn20668; EC 2.6.1.88; MetaCyc R15-RXN; also called methionine transaminase; methionine-oxo-acid transaminase
Pyruvate + L-Methionine <=> L-Alanine + 4-methylthio 2-oxobutyrate
  R15-RXN.c.araexp.L-ALPHA-ALANINE_PYRUVATE, rxn37695; EC 2.6.1.88; dG'0 -2.1 +/- 0.5 kcal/mol (eQuilibrator)
L-Glutamate + dTDP-3-oxo-6-deoxy-D-glucose <=> 2-Oxoglutarate + dTDP-3-amino-3,6-dideoxy-D-glucose
  dTDP-3-amino-3,6-dideoxy-alpha-D-glucopyranose:2-oxoglutarate aminotransferase, rxn04285; EC 2.6.1.89; KEGG R06423
2-Oxoglutarate + dTDP-3-amino-3,6-dideoxy-alpha-D-glucopyranose <=> L-Glutamate + dTDP-3-oxo-6-deoxy-alpha-D-glucose
  dTDP-3-amino-3,6-dideoxy-alpha-D-glucopyranose:2-oxoglutarate aminotransferase, rxn23191; EC 2.6.1.89; dG'0 -6.7 +/- 0.6 kcal/mol (eQuilibrator); MetaCyc RXN-12810; also called TDP-3-dehydro-6-deoxy-D-glucose 3-aminotransferase; TDP-3-keto-6-deoxy-D-glucose 3-aminotransferase; TylB; dTDP-3-amino-3,6-dideoxy-alpha-D-glucopyranose transaminase
2-Oxoglutarate + dTDP-3-amino-3,6-dideoxy-alpha-D-galactopyranose <=> L-Glutamate + dTDP-3-dehydro-6-deoxy-alpha-D-galactopyranose
  dTDP-3-amino-3,6-dideoxy-alpha-D-galactopyranose:2-oxoglutarate aminotransferase, rxn16665; EC 2.6.1.90; dG'0 -6.7 +/- 0.6 kcal/mol (eQuilibrator); KEGG R09824; MetaCyc RXN-12811; Rhea 31619, 31620, 31621, 31622; also called dTDP-3-amino-3,6-dideoxy-alpha-D-galactopyranose transaminase; fdtB (gene name)
2-Oxoglutarate + UDP-4-amino-4,6-dideoxy-N-acetyl-beta-L-altrosamine <=> L-Glutamate + UDP-2-acetamido-2,6-dideoxy-beta-L-arabino-hexos-4-ulose
  UDP-4-amino-4,6-dideoxy-N-acetyl-beta-L-altrosamine:2-oxoglutarate aminotransferase, rxn16666; EC 2.6.1.92; dG'0 -6.6 +/- 0.6 kcal/mol (eQuilibrator); KEGG R09825; MetaCyc RXN-9999; Rhea 31767, 31768, 31769, 31770; also called PseC; UDP-4-amino-4,6-dideoxy-L-N-acetyl-beta-L-altrosamine transaminase; UDP-4-amino-4,6-dideoxy-L-N-acetyl-beta-L-altrosamine:2-oxoglutarate aminotransferase
L-Glutamate + UDP-2-acetamido-2-deoxy-alpha-D-ribo-hex-3-uluronate <=> 2-Oxoglutarate + UDP-2-acetamido-3-amino-2,3-dideoxy-alpha-D-glucuronate
  UDP-2-acetamido-3-amino-2,3-dideoxy-alpha-D-glucuronate:2-oxoglutarate aminotransferase, rxn40033; EC 2.6.1.98; dG'0 7.0 +/- 0.6 kcal/mol (eQuilibrator); KEGG R10141; MetaCyc RXN-13596; Rhea 33583, 33584, 33585, 33586
Pyruvate + L-Tryptophan => L-Alanine
  unnamed reaction, rxn46162; EC 2.6.1.99; dG'0 -25.8 +/- 1.9 kcal/mol (dGPredictor); MetaCyc RXN-10139; not balanced as written (MI:C:-11/H:-8/N:-1/O:-3|CI:1)
2-Oxoglutarate + 4-amino-4,6-dideoxy-D-mannose <=> L-Glutamate + GDP-4-dehydro-D-rhamnose
  GDP-4-amino-4,6-dideoxy-alpha-D-mannose:2-oxoglutarate aminotransferase, rxn40254; EC 2.6.1.102; KEGG R10460; MetaCyc RXN-8953; Rhea 36779, 36780, 36781, 36782
L-Tyrosine + 4-Hydroxybenzoylformate <=> p-hydroxyphenylpyruvate + L-4-Hydroxyphenylglycine
  R06626, rxn04475; EC 2.6.1.103; dG'0 1.9 +/- 0.7 kcal/mol (eQuilibrator); KEGG R06626
2-Oxoglutarate + 3,5-Dihydroxy-phenylglycine <=> L-Glutamate + 3,5-Dihydroxyphenylglyoxylate
  (S)-3,5-dihydroxyphenylglycine:2-oxoglutarate aminotransferase, rxn39738; EC 2.6.1.103; dG'0 -1.6 +/- 0.5 kcal/mol (eQuilibrator); KEGG R06634; MetaCyc RXN-14845; Rhea 38347, 38348, 38349, 38350
2-Oxoglutarate + Kanosamine 6-phosphate <=> L-Glutamate + 3-Dehydro-D-glucose 6-phosphate
  kanosamine-6-phosphate:2-oxoglutarate aminotransferase, rxn40438; EC 2.6.1.104; dG'0 -6.6 +/- 0.6 kcal/mol (eQuilibrator); KEGG R10698; MetaCyc RXN8J2-137; Rhea 37551, 37552, 37553, 37554
L-Lysine + 8-Amino-7-oxononanoate <=> 7-8-Diaminononanoate + Allysine
  L-lysine:8-amino-7-oxononanoate aminotransferase, rxn40439; EC 2.6.1.105; dG'0 0.6 +/- 0.4 kcal/mol (eQuilibrator); KEGG R10699; MetaCyc RXN-14930; Rhea 26329, 26330, 26331, 26332
2-Oxoglutarate + (2S,3S)-2-amino-3-phenylbutanoate <=> L-Glutamate + (3S)-2-Oxo-3-phenylbutanoate
  unnamed reaction, rxn46324; EC 2.6.1.107; dG'0 -1.6 +/- 0.5 kcal/mol (eQuilibrator); MetaCyc RXN-14469; Rhea 39911, 39912, 39913, 39914
L-Alanine + 2-furaldehyde phosphate <=> Pyruvate + 2-methylamine-furan phosphate
  unnamed reaction, rxn47122; EC 2.6.1.108; dG'0 0.4 +/- 0.5 kcal/mol (eQuilibrator); MetaCyc RXN-8119; Rhea 43564, 43565, 43566, 43567
L-Glutamate + (2R,4R,5R,6S)-2,4,5-trihydroxy-6-[(1S)-1-hydroxy-2-oxoethyl]oxane-2-carboxylate <=> 2-Oxoglutarate + 8-amino-3,8-dideoxy-D-manno-2-octulosonate
  unnamed reaction, rxn47366; EC 2.6.1.109; dG'0 0.1 +/- 0.5 kcal/mol (eQuilibrator); MetaCyc RXN-16747; Rhea 46892, 46893, 46894, 46895
2-Oxoglutarate + 3-Aminobutanoyl-CoA <=> L-Glutamate + Acetoacetyl-CoA
  unnamed reaction, rxn43849; EC 2.6.1.111; dG'0 -5.8 +/- 0.6 kcal/mol (eQuilibrator); MetaCyc RXN-18379
Glyoxalate + Ureidoglycine => Glycine + Oxalurate
  RXN-11141.c, rxn21430; EC 2.6.1.112; MetaCyc RXN-11141; Rhea 33867, 33868, 33869, 33870
H2O + O2 + L-Glutamate + FMN + 3 Acceptor <=> CO2 + 2-Oxoglutarate + H+ + 3 Donor-H2 + 8-amino-8-demethylriboflavin 5'-phosphate
  unnamed reaction, rxn46238; EC 2.6.1.114; MetaCyc RXN-18512; not balanced as written (CPDFORMERROR)